EC 3.2.1.14: chitinase (BRENDA) (part 12 of 18)
Reaction: Random hydrolysis of N-acetyl-beta-D-glucosaminide (1->4)-beta-linkages in chitin and chitodextrins

Dennhart, N.; Weigang, L.M.; Fujiwara, M.; Fukamizo, T.; Skriver, K.; Letzel, T. 26kDa endochitinase from barley seeds: real-time monitoring of the enzymatic reaction and substrate binding experiments using electrospray ionization mass spectrometry (2009), J. Biotechnol., 143, 274-283.
Organisms: Hordeum vulgare
Substrates and products: GlcNAcbeta(1-4)GlcNAcbeta(1-4)GlcNAc(1-4)GlcNAcbeta(1-4)GlcNAc + H2O -> GlcNAcbeta(1-4)GlcNAcbeta(1-4)GlcNAc + GlcNAcbeta(1-4)GlcNAcbeta; GlcNAcbeta(1-4)GlcNAcbeta(1-4)GlcNAcbeta(1-4)GlcNAcbeta(1-4)GlcNAcbeta(1-4)GlcNAc + H2O -> 2 GlcNAcbeta(1-4)GlcNAcbeta(1-4)GlcNAc (product: major product, plus some (GlcNAc)2 and (GlcNAc)4); no substrate: (GlcNAc)4, (GlcNAc)3, and (GlcNAc)2
Variants: E67Q (loss of the enzymatic activity in E67Q is caused by a point mutation of Glu67 but not due to partial unfolding of the mutated enzyme)
Subunits: x * 26000, SDS-PAGE
Molecular weight: 26000 Da (x * 26000, SDS-PAGE)

Di Maro, A.; Terracciano, I.; Sticco, L.; Fiandra, L.; Ruocco, M.; Corrado, G.; Parente, A.; Rao, R. Purification and characterization of a viral chitinase active against plant pathogens and herbivores from transgenic tobacco (2010), J. Biotechnol., 147, 1-6.
Organisms: Autographa californica
Substrates and products: 4-methylumbelliferyl-beta-D-N,N',N''-triacetyl-chitotriose + H2O -> 4-methylumbelliferol + beta-D-N,N',N''-triacetyl-chitotriose
Metals and ions: Ca2+ (5-30 mM, 10% increase in activity)
Inhibitors (-): EDTA; Mg2+ (inhibitory above 10 mM)
KM: 0.0035 mM for 4-methylumbelliferyl-beta-D-N,N',N''-triacetyl-chitotriose (20°C, pH 6.0)
Specific activity: 5.7 µmol/min/mg (20°C, pH 6.0)
Function: physiological function (purified ChiA enhances the permeability of the peritrophic membrane of larvae of Lepidoptera Bombyx mori and Heliothis virescens and inhibits spore germination and growth of the phytopatogenic fungus Alternaria alternata)
pH optimum: 6
pH range: 5-7; 10 (30% residual activity)
Temperature optimum: 50 °C
Temperature range: 30-80 °C
Cloning: expression in Nicotiana tabacum
Purification: from transgenic tobacco leaf

Suginta, W.; Pantoom, S.; Prinz, H. Substrate binding modes and anomer selectivity of chitinase A from Vibrio harveyi (2009), J. Chem. Biol., 2, 191-202.
Organisms: Vibrio harveyi
Substrates and products: colloidal chitin + H2O -> ?; crystalline alpha-chitin + H2O -> GlcNAcbeta(1-4)GlcNAcbeta + GlcNAcbeta(1-4)GlcNAcbeta(1-4)GlcNAc + GlcNAcbeta(1-4)GlcNAcbeta(1-4)GlcNAcbeta(1-4)-GlcNAc + GlcNAcbeta(1-4)GlcNAcbeta(1-4)GlcNAcbeta(1-4)GlcNAcbeta(1-4)GlcNAcbeta + GlcNAcbeta(1-4)GlcNAcbeta(1-4)GlcNAcbeta(1-4)GlcNAcbeta(1-4)GlcNAcbeta(1-4)GlcNAc; GlcNAcbeta(1-4)GlcNAcbeta(1-4)GlcNAcbeta(1-4)GlcNAcbeta(1-4)GlcNAc + H2O -> GlcNAcbeta(1-4)GlcNAcbeta(1-4)GlcNAc + GlcNAcbeta(1-4)GlcNAc (i.e. (GlcNAc)6); GlcNAcbeta(1-4)GlcNAcbeta(1-4)GlcNAcbeta(1-4)GlcNAcbeta(1-4)GlcNAcbeta(1-4)GlcNAc + H2O -> GlcNAcbeta(1-4)GlcNAcbeta(1-4)GlcNAc + GlcNAcbeta(1-4)GlcNAcbeta + GlcNAcbeta(1-4)GlcNAcbeta(1-4)GlcNAcbeta(1-4)GlcNAc (i.e. (GlcNAc)6); substrate (GlcNAc)6 prefers subsites -2 to +2 over subsites -3 to +2. Substrate (GlcNAc)5 only requires subsites -2 to +2. The binding of the chitooligosaccharides to the enzyme essentially occurs in compulsory fashion
KM: 0.174 mM for GlcNAcbeta(1-4)GlcNAcbeta(1-4)GlcNAcbeta(1-4)GlcNAcbeta(1-4)GlcNAcbeta(1-4)GlcNAc (wild-type, 37°C); 0.238 mM for GlcNAcbeta(1-4)GlcNAcbeta(1-4)GlcNAcbeta(1-4)GlcNAcbeta(1-4)GlcNAcbeta(1-4)GlcNAc (mutant W275G, 37°C); 0.315 mM for GlcNAcbeta(1-4)GlcNAcbeta(1-4)GlcNAcbeta(1-4)GlcNAcbeta(1-4)GlcNAc (mutant W275G, 37°C); 0.38 mM for GlcNAcbeta(1-4)GlcNAcbeta(1-4)GlcNAcbeta(1-4)GlcNAcbeta(1-4)GlcNAc (wild-type, 37°C); 0.46 mM for GlcNAcbeta(1-4)GlcNAcbeta(1-4)GlcNAcbeta(1-4)GlcNAcbeta(1-4)GlcNAcbeta(1-4)GlcNAc (mutant W397F, 37°C); 0.476 mM for GlcNAcbeta(1-4)GlcNAcbeta(1-4)GlcNAcbeta(1-4)GlcNAcbeta(1-4)GlcNAc (mutant W397F, 37°C)
kcat: 0.02 s-1 for colloidal chitin (mutant W275G, 37°C); 0.03 s-1 for colloidal chitin (mutant W397F, 37°C); 0.04 s-1 for GlcNAcbeta(1-4)GlcNAcbeta(1-4)GlcNAcbeta(1-4)GlcNAcbeta(1-4)GlcNAc (mutant W275G, 37°C); 0.06 s-1 for GlcNAcbeta(1-4)GlcNAcbeta(1-4)GlcNAcbeta(1-4)GlcNAcbeta(1-4)GlcNAcbeta(1-4)GlcNAc (mutant W275G, 37°C); 0.1 s-1 for colloidal chitin (wild-type, 37°C); 0.19 s-1 for GlcNAcbeta(1-4)GlcNAcbeta(1-4)GlcNAcbeta(1-4)GlcNAcbeta(1-4)GlcNAcbeta(1-4)GlcNAc (wild-type, 37°C); 0.21 s-1 for GlcNAcbeta(1-4)GlcNAcbeta(1-4)GlcNAcbeta(1-4)GlcNAcbeta(1-4)GlcNAc (wild-type, 37°C); 2.1 s-1 for GlcNAcbeta(1-4)GlcNAcbeta(1-4)GlcNAcbeta(1-4)GlcNAcbeta(1-4)GlcNAc (mutant W397F, 37°C); 3 s-1 for GlcNAcbeta(1-4)GlcNAcbeta(1-4)GlcNAcbeta(1-4)GlcNAcbeta(1-4)GlcNAcbeta(1-4)GlcNAc (mutant W397F, 37°C)
kcat/KM: 0.13 mM-1 s-1 for GlcNAcbeta(1-4)GlcNAcbeta(1-4)GlcNAcbeta(1-4)GlcNAcbeta(1-4)GlcNAc (mutant W275G, 37°C); 0.25 mM-1 s-1 for GlcNAcbeta(1-4)GlcNAcbeta(1-4)GlcNAcbeta(1-4)GlcNAcbeta(1-4)GlcNAcbeta(1-4)GlcNAc (mutant W275G, 37°C); 0.55 mM-1 s-1 for GlcNAcbeta(1-4)GlcNAcbeta(1-4)GlcNAcbeta(1-4)GlcNAcbeta(1-4)GlcNAc (wild-type, 37°C); 1.1 mM-1 s-1 for GlcNAcbeta(1-4)GlcNAcbeta(1-4)GlcNAcbeta(1-4)GlcNAcbeta(1-4)GlcNAcbeta(1-4)GlcNAc (wild-type, 37°C); 4.4 mM-1 s-1 for GlcNAcbeta(1-4)GlcNAcbeta(1-4)GlcNAcbeta(1-4)GlcNAcbeta(1-4)GlcNAc (mutant W397F, 37°C); 6.5 mM-1 s-1 for GlcNAcbeta(1-4)GlcNAcbeta(1-4)GlcNAcbeta(1-4)GlcNAcbeta(1-4)GlcNAcbeta(1-4)GlcNAc (mutant W397F, 37°C)
Variants: W275G (mutation significantly shifts the anomer seelectivity of the enzyme toward beta substrates. 5- to 10fold decrease in kcat value and kcat/Km ratio for all substrates tested); W397F (mutation significantly shifts the anomer seelectivity of the enzyme toward beta substrates and weakens the binding strength at subsite +2)

Sotelo-Mundo, R.; Moran-Palacio, E.; GarcÃia-Orozco, K.; Figueroa-Soto, C.; Romo-Figueroa, M.; Valenzuela-Soto, E.; Yepiz-Plascencia, G. Kinetic characterization, expression and molecular modeling of a chitinase from the pacific white shrimp Litopenaeus vannamei (2009), J. Food Biochem., 33, 246-259.
Organisms: Penaeus vannamei
Protein: Q8ITU3
Substrates and products: 4-methylumbelliferyl-beta-D-N,N',N''-triacetyl-chitotriose + H2O -> 4-methylumbelliferol + beta-D-N,N',N''-triacetyl-chitotriose
Activators (+): NaCl (maximum activity at 0.45-0.6 M NaCl)
KM: 0.165 mM for 4-methylumbelliferyl-beta-D-N,N',N''-triacetyl-chitotriose (pH 6.0, 25°C); 0.174 mM for 4-methylumbelliferyl-beta-D-N,N',N''-triacetyl-chitotriose (pH 5.5, 25°C, presence of 0.6 M NaCl)
Source tissue: digestive gland
Subunits: x * 50000, SDS-PAGE
Molecular weight: 50000 Da (x * 50000, SDS-PAGE)
pH optimum: 5.5-6
pI: 4.7 (isoelectric focusing)
pH stability: 5-8
Stability: stable at NaCl concentrations of 0-1 M
Crystal structure: homology modeling using the human chitotriosidase structure as template, PDB 1LG1

Huang, C.J.; Guo, S.H.; Chung, S.C.; Lin, Y.J.; Chen, C.Y. Analysis of the involvement of chitin-binding domain of ChiCW in antifungal activity, and engineering a novel chimeric chitinase with high enzyme and antifungal activities (2009), J. Microbiol. Biotechnol., 19, 1169-1175.
Organisms: Bacillus cereus, Niallia circulans
Protein: isoform ChiA1 [Niallia circulans]
Variants: a chimeric chitinase consisting of ChiA1 with the chitin-binding domain replaced by that of ChiCW from Bacillus cereus, exhibits both high enzyme activity and antifungal activity. Wild-type ChiA1 is not inhibitory to conidial gemination of Botrytis elliptica [Niallia circulans]; truncation mutant lacking the chitin-binding domain and fibronectin type III-like domain loses its antifungal activity. A chimeric chitinase consisting of ChiA1 of Bacillus circulans WL-12 with the chitin-binding domain replaced by that of ChiCW, exhibits both high enzyme activity and antifungal activity [Bacillus cereus]
Names used: ChiCW [Bacillus cereus, Niallia circulans]

Liu, Z.H.; Wang, Y.C.; Qi, X.T.; Yang, C.P. Cloning and characterization of a chitinase gene Lbchi31 from Limonium bicolor and identification of its biological activity (2009), Mol. Biol. Rep., 37, 2447-2453.
Organisms: Limonium bicolor
Protein: B3VFX0
Substrates and products: chitin + H2O -> ? (cell wall chitin of Valsa sordida); enzyme efficiently degrades cell wall chitin of the phytopathogenic Rhizoctonia solani, Fusarium oxysporum, Sclerotinia sclerotiorum, Valsa sordida, Septoria tritici and Phytophthora sojae
Metals and ions: K+ (stimualtion); Mn2+ (maximal activity at 5 mM)
Inhibitors (-): Co2+ (strong inhibition); Cu2+ (strong inhibition); Mg2+ (strong inhibition); Na+ (strong inhibition)
Function: physiological function (enzyme efficiently degrades cell wall chitin of the phytopathogenic Rhizoctonia solani, Fusarium oxysporum, Sclerotinia sclerotiorum, Valsa sordida, Septoria tritici and Phytophthora sojae)
Subunits: x * 31700, calculated, x * 31000, SDS-PAGE
Molecular weight: 31000 Da (x * 31700, calculated, x * 31000, SDS-PAGE); 31700 Da (x * 31700, calculated, x * 31000, SDS-PAGE)
pH optimum: 5
Temperature optimum: 40 °C
pI: 5.5 (calculated)
pH stability: 3-10
Thermal stability: 30-60 °C (stable for at least 30 min); 65 °C (above, rapid loss of activity)
Cloning: expression in Pichia pastoris
Names used: Chi31

Pulla, R.; Lee, O.; In, J.; Parvin, S.; Kim, Y.; Shim, J.; Sun, H.; Kim, Y.; Senthil, K.; Yang, D. Identification and characterization of class I chitinase in Panax ginseng C. A. Meyer (2011), Mol. Biol. Rep., 38, 95-102.
Organisms: Panax ginseng
Protein: Chi-1 (C1K2M3) (C.A. Meyer)
Expression: up-regulated (expression in plantlets and hairy roots increases significantly under various abiotic stress treatments including Cu, H2O2, mannitol, salicylic acid, jasmonic acid, and NaCl. Significant increase in pathogen infected roots)
Source tissue: constitutive expression in all organs studied
Subunits: x * 34900, calculated
Molecular weight: 34900 Da (x * 34900, calculated)
pI: 8.6 (calculated)
Names used: Chi-1

Takeo, S.; Hisamori, D.; Matsuda, S.; Vinetz, J.; Sattabongkot, J.; Tsuboi, T. Enzymatic characterization of the Plasmodium vivax chitinase, a potential malaria transmission-blocking target (2009), Parasitol. Int., 58, 243-248.
Organisms: Plasmodium vivax
Protein: pvcht1 (Q76EB5)
Substrates and products: 4-methylumbelliferyl N,N',N''-beta-D-triacetylchitotrioside + H2O -> 4-methylumbelliferol + N,N',N''-beta-D-triacetylchitotriose (substrate is prefered over shorter GlcNAc-substrates)
Inhibitors (-): allosamidin
IC50: 0.006 mM for allosamidin (26°C)
Localisation: cytoplasm (anterior cytoplasm of ookinete)
Source tissue: ookinete
pH optimum: 7-8
Temperature optimum: 25 °C
Cloning: expression with wheat germ cell-free system

Islam, M.A.; Sturrock, R.N.; Williams, H.L.; Ekramoddoullah, A.K. Identification, characterization, and expression analyses of class II and IV chitinase genes from Douglas-fir seedlings infected by Phellinus sulphurascens (2010), Phytopathology, 100, 356-366.
Organisms: Pseudotsuga menziesii
Expression: up-regulated (expression of class IV chitinases is upregulated within 12 h of infection by Phellinus sulphurascens followed by down-regulation within 2 to 3 days postinocculation and then further upregulation within 5 to 7 days postinocculation)
Source tissue: seedling (expression is upreguated upon infection by Phellinus sulphurascens)

Ubhayasekera, W.; Rawat, R.; Ho, S.W.; Wiweger, M.; Von Arnold, S.; Chye, M.L.; Mowbray, S.L. The first crystal structures of a family 19 class IV chitinase: the enzyme from Norway spruce (2009), Plant Mol. Biol., 71, 277-289.
Organisms: Picea abies
Protein: C0JR29 (isoform ChiA4)
Substrates and products: carboxymethylchitin-Remazol Brilliant Violet 5R + H2O -> ?; chitin + H2O -> GlcNAc + ?
Specific activity: 0.015 µmol/min/mg (catalytic domain, pH 5.0, 37°C); 0.015 µmol/min/mg (native enzyme, pH 5.0, 37°C)
Function: physiological function (class IV enzymes are optimized for shorter substrates than the class I and II enzymes, or alternatively, they are better suited for action on substrates where only small regions of chitin chain are accessibl. The intact enzyme shows antifungal acivtiy, while the catalytic subunit alone has very low antifungal activity)
Variants: Y158C (inactive)
Crystal structure: bi-lobed structure with a wide cleft lined by conserved residues. Glu113 acts as the proton donor, and Glu122 as a general base

Kumar, V.; Parkhi, V.; Kenerley, C.M.; Rathore, K.S. Defense-related gene expression and enzyme activities in transgenic cotton plants expressing an endochitinase gene from Trichoderma virens in response to interaction with Rhizoctonia solani (2009), Planta, 230, 277-291.
Organisms: Trichoderma virens
Cloning: expression in cotton plants
Application: agriculture (expression of enzyme in cotton plants leads to endochitinase activity in various tissues and in the medium surrounding the roots of tranformants. transgenic plants show rapid and greater induction of reactive oxygen species, expression of several defense-related genes, and activation of some pathogenesis-related enzymes and the terpenoid pathway. Even in the absence of a challenge from the pathogen, the basal activities of some of the defense-related genes and enzymes are higher in the endochitinase-expressing cotton plants)

Patel, A.; Singh, V.; Yadav, R.; Moir, A.; Jagannadham, M. Purification and characterization of a new chitinase from latex of Ipomoea carnea (2010), Process Biochem., 45, 675-681.
Organisms: Ipomoea carnea
Substrates and products: glycol chitin + H2O -> ?
Inhibitors (-): allosamidin (0.05 mM, 0.8% residual activity); Hg2+ (0.1 mM, 4% residual activity)
Source tissue: latex
Post-translational modification: glycoprotein (5-6% glycocontent)
Subunits: x * 30060, MALDI-TOF
Molecular weight: 30060 Da (x * 30060, MALDI-TOF)
pH optimum: 5.5
Temperature optimum: 50 °C
pI: 4.6 (isoelectric focusing)
pH stability: 4-9.5
Thermal stability: 80 °C (stable up to)
Names used: chitinase II

Mi, Q.; Yang, J.; Ye, F.; Gan, Z.; Wu, C.; Niu, X.; Zou, C.; Zhang, K. Cloning and overexpression of Pochonia chlamydosporia chitinase gene pcchi44, a potential virulence factor in infection against nematodes (2010), Process Biochem., 45, 810-814.
Organisms: Pochonia chlamydosporia
Protein: B5L0W0
Substrates and products: 4-methylumbelliferyl beta-D-N,N',N''-triacetylchitotrioside + H2O -> 4-methylumbelliferol + N,N',N''-triacetylchitotriose
Inhibitors (-): acetazolamide (complete inhibition)
KM: 0.00965 mM for 4-methylumbelliferyl-beta-D-N,N',N''-triacetylchitotrioside (pH 5.5, 42°C)
Specific activity: 25.85 µmol/min/mg (pH 5.5, 42°C)
Function: physiological function (chitinase can damage eggs of both the root-knot nematode Meloidogyne incognita and the insect Bombyx mori)
Localisation: extracellular
Post-translational modification: glycoprotein (sequence contains two putative N-glycosylation sites); proteolytic modification (the putative primary signal peptidase cleavage site is between residues A22 and T23, and the second processing step is downstream to R35 and A36)
Subunits: x * 44000, SDS-PAGE
Molecular weight: 44000 Da (x * 44000, SDS-PAGE)
pH optimum: 6
Temperature optimum: 50 °C
Names used: Chi44

Cai, W.; Sha, L.; Zhou, J.; Huang, Z.; Guan, X. Functional analysis of active site residues of Bacillus thuringiensis WB7 chitinase by site-directed mutagenesis (2009), World J. Microbiol. Biotechnol., 25, 2147-2155.
Organisms: Bacillus thuringiensis, Bacillus thuringiensis WB7
Variants: D205E (48% decrease in activity, narrow active pH range) [Bacillus thuringiensis]; D205N (inactive) [Bacillus thuringiensis]; D207E (inactive) [Bacillus thuringiensis]; D207N (inactive) [Bacillus thuringiensis]; E209D (inactive) [Bacillus thuringiensis]; E209Q (29% decrease in activity, broad active pH range) [Bacillus thuringiensis]; F201L (inactive) [Bacillus thuringiensis]; F201Y (72% decrease in activity, narrow active pH range) [Bacillus thuringiensis]; G203A (70% decrease in activity, narrow active pH range) [Bacillus thuringiensis]; G203D (inactive) [Bacillus thuringiensis]; W208C (inactive) [Bacillus thuringiensis]; W208R (31% decrease in activity) [Bacillus thuringiensis]
Subunits: x * 74000, calculated [Bacillus thuringiensis]
Molecular weight: 74000 Da (x * 74000, calculated) [Bacillus thuringiensis]
pH optimum: 8 (wild-type as well as mutants F201Y, G203A, D205E, W208R and E209Q) [Bacillus thuringiensis]
Temperature optimum: 50 °C (mutant G203A) [Bacillus thuringiensis]; 60 °C (wild-type as well as mutants F201Y, D205E, W208R and E209Q) [Bacillus thuringiensis]
pI: 5.9 (calculated) [Bacillus thuringiensis]
Crystal structure: modeling of the three-dimensional structure of catalytic domain [Bacillus thuringiensis]

Akrem, A.; Iqbal, S.; Buck, F.; Meyer, A.; Perbandt, M.; Voelter, W.; Betzel, C. Isolation, purification, crystallization and preliminary crystallographic studies of a chitinase from Crocus vernus (2011), Acta Crystallogr. Sect. F, 67, 340-343.
Organisms: Crocus vernus
Source tissue: seed
Crystal structure: purified enzyme, hanging drop vapour diffusion method, 0.002 m of 16 mg/ml protein in 20 mM acetate, pH 5.0, is mixed with 0.002 ml of reservoir solution containing PEG 8000, equilibration over 1.0 ml reservoir solution, 20°C, 3 days, X-ray diffraction structure determination and analysis at 2.1 A resolution, molecular replacement
Purification: native enzyme from seeds by cation exchange chromatography and gel filtration

Okazaki, N.; Arimori, T.; Nakazawa, M.; Miyatake, K.; Ueda, M.; Tamada, T. Crystallization and preliminary X-ray diffraction studies of the catalytic domain of a novel chitinase, a member of GH family 23, from the moderately thermophilic bacterium Ralstonia sp. A-471 (2011), Acta Crystallogr. Sect. F, 67, 494-497.
Organisms: Ralstonia sp., Ralstonia sp. A-471
Crystal structure: purified isolated interdomain loop Ra-ChiC89-252, hanging drop vapour diffusion method, mixing of 0.002 ml of protein solution with 0.002 ml of reservoir solution at 20°C, equilibration against reservoir solution, X-ray diffraction structure determination and analysis at 1.85-1.90 A resolution, presence of three, four or five Ra-ChiC89-252 molecules in the asymmetric unit, respectively [Ralstonia sp.]
Cloning: expression of N-terminally His6-tagged mature Ra-ChiC and of Ra-ChiC89252 domain in Escherichia coli as a soluble proteins [Ralstonia sp.]
Purification: recombinant soluble N-terminally His6-tagged mature Ra-ChiC and Ra-ChiC89252 from Escherichia coli by metal affinity and cation exchange chromatography [Ralstonia sp.]
Names used: ChiC [Ralstonia sp.]

Dai, D.; Hu, W.; Huang, G.; Li, W. Purification and characterization of a novel extracellular chitinase from thermophilic Bacillus sp. Hu1 (2011), Afr. J. Biotechnol., 10, 2476-2485.
Organisms: Bacillus sp. (in: Bacteria), Bacillus sp. (in: Bacteria) Hu1
Protein: isolated from a soil sample collected from hot spring of XinJiang Province, China [Bacillus sp. (in: Bacteria), Bacillus sp. (in: Bacteria) Hu1]
Substrates and products: colloid chitin + H2O -> ? (best substrate) [Bacillus sp. (in: Bacteria), Bacillus sp. (in: Bacteria) Hu1]; the enzyme is not active on carboxymethyl cellulose, cellulose, and soluble starch, as well as on chitosan with a deacetylation degree of 80-95%. The chitinase has high specificity in hydrolyzing glycosidic bond between GlcNAc-GlcNAc [Bacillus sp. (in: Bacteria), Bacillus sp. (in: Bacteria) Hu1]
Metals and ions: Ca2+ (activates) [Bacillus sp. (in: Bacteria)]; Mg2+ (activates) [Bacillus sp. (in: Bacteria)]; no effect on enzyme activity by Na+, K+, and Fe3+ [Bacillus sp. (in: Bacteria)]; Zn2+ (activates) [Bacillus sp. (in: Bacteria)]
Inhibitors (-): Cu2+ [Bacillus sp. (in: Bacteria)]; DTT [Bacillus sp. (in: Bacteria)]; EDTA [Bacillus sp. (in: Bacteria)]
Specific activity: 62.4 µmol/min/mg (purified enzyme, pH 6.5, 60°C) [Bacillus sp. (in: Bacteria)]
Localisation: extracellular [Bacillus sp. (in: Bacteria)]
Subunits: x * 808000, SDS-PAGE [Bacillus sp. (in: Bacteria)]
Molecular weight: 808000 Da (x * 808000, SDS-PAGE) [Bacillus sp. (in: Bacteria)]
pH optimum: 6.5 [Bacillus sp. (in: Bacteria)]
Temperature optimum: 60 °C [Bacillus sp. (in: Bacteria)]
Temperature range: 35-80 °C (activity range, profile, overview) [Bacillus sp. (in: Bacteria)]
Thermal stability: 60 °C (purified enzyme, 1.31fold activation of enzyme activity after 60 min, remaining activity after 100 min) [Bacillus sp. (in: Bacteria)]
Purification: native extracellular enzyme 5.6fold by ammonium sulfate fractionation, anion exchange chromatography, and gel filtration [Bacillus sp. (in: Bacteria)]

Singh, A.K.; Chhatpar, H.S. Purification and characterization of chitinase from Paenibacillus sp. D1 (2011), Appl. Biochem. Biotechnol., 164, 77-88.
Organisms: Paenibacillus sp., Paenibacillus sp. D1
Substrates and products: chitin + H2O -> ? (the enzyme shows a high affinity of the enzyme for chitin) [Paenibacillus sp., Paenibacillus sp. D1]
KM: determination of kinetic constants and thermodynamic parameters of the enzyme [Paenibacillus sp.]
kcat: 83.46 s-1 for chitin (pH 5.0, 50°C) [Paenibacillus sp.]
Specific activity: 492.4 µmol/min/mg (purified enzyme, pH 5.0, 50°C) [Paenibacillus sp.]
Function: physiological function (chitinases are glycoside hydrolases that catalyze the degradation of chitin, a linear beta-1,4-linked polymer of N-acetylglucosamine) [Paenibacillus sp.]
Localisation: extracellular [Paenibacillus sp.]
Subunits: x * 56560, SDS-PAGE [Paenibacillus sp.]
Molecular weight: 56560 Da (x * 56560, SDS-PAGE) [Paenibacillus sp.]
pH optimum: 5 [Paenibacillus sp.]
pH range: 3-10 (85.63% of maximal activity at pH 4.0, maximal activity at pH 5.0, and 90.61% of maximal activity pH 8.0) [Paenibacillus sp.]
Temperature optimum: 50 °C [Paenibacillus sp.]
Temperature range: 25-60 °C (activity range) [Paenibacillus sp.]
Thermal stability: 40 °C (purified enzyme, half-life is 370.68 min) [Paenibacillus sp.]; 50 °C (purified enzyme, half-life is 255.15 min) [Paenibacillus sp.]; 80 °C (purified enzyme, half-life is 22.61 min) [Paenibacillus sp.]
Stability: the enzyme exhibits higher stability in presence of commonly used protectant fungicides Captan, Carbendazim, and Mancozeb compared to control [Paenibacillus sp.]
Purification: native enzyme, 52.3fold by ammonium sulfate fractionation and ion exchange chromatography [Paenibacillus sp.]

Wu, Y.; Liu, F.; Liu, Y.C.; Zhang, Z.H.; Zhou, T.T.; Liu, X.; Shen, Q.R.; Shen, B. Identification of chitinases Is-chiA and Is-chiB from Isoptericola jiangsuensis CLG and their characterization (2011), Appl. Microbiol. Biotechnol., 89, 705-713.
Organisms: Isoptericola jiangsuensis, Isoptericola jiangsuensis CLG
Protein: D3YGV3 (DSM 21863, CCTCC AB208287, gene chiB encoding isozyme Is-chiB) [Isoptericola jiangsuensis, Isoptericola jiangsuensis CLG]
Substrates and products: 4-methylumbelliferyl N,N',N''-triacetylchitotriose + H2O -> ? [Isoptericola jiangsuensis, Isoptericola jiangsuensis CLG]
Metals and ions: the enzyme is not affected by Ca2+, Ba2+, Zn2+, Li+, Mn2+, Mg2+, Cu2+, Fe3+, Pb2+, and Cd2+ [Isoptericola jiangsuensis]
Inhibitors (-): Co2+ (inhibits slightly at 10 mM) [Isoptericola jiangsuensis]; Cr3+ (inhibits slightly at 10 mM) [Isoptericola jiangsuensis]
Subunits: x * 60000, recombinant enzyme, SDS-PAGE, x * 59330, sequence calculation [Isoptericola jiangsuensis]
Molecular weight: 59330 Da (x * 60000, recombinant enzyme, SDS-PAGE, x * 59330, sequence calculation) [Isoptericola jiangsuensis]; 60000 Da (x * 60000, recombinant enzyme, SDS-PAGE, x * 59330, sequence calculation) [Isoptericola jiangsuensis]
pH optimum: 9 [Isoptericola jiangsuensis]
pH range: 3-10 (activity range, profile, overview) [Isoptericola jiangsuensis]
Temperature optimum: 50 °C [Isoptericola jiangsuensis]
Temperature range: 20-90 °C (activity range, profile, overview) [Isoptericola jiangsuensis]
pH stability: 3 (purified recombinant enzyme, 1 h, about 5% activity remaining) [Isoptericola jiangsuensis]; 5 (purified recombinant enzyme, 1 h, 50% activity remaining) [Isoptericola jiangsuensis]; 7-10 (purified recombinant enzyme, 1 h, over 80% activity remaining, most stable at pH 8.5) [Isoptericola jiangsuensis]
Thermal stability: 40 °C (purified recombinant enzyme, stable below) [Isoptericola jiangsuensis]; 50 °C (purified recombinant enzyme, 1 h, 30% activity remaining) [Isoptericola jiangsuensis]; 80 °C (purified recombinant enzyme, 1 h, complete inactivation) [Isoptericola jiangsuensis]
Cloning: gene chiB, DNA and amino acid sequence determination and analysis, expression of His-tagged Is-chiB in Escherichia coli strain BL21 (DE3), subcloning in Escherichia coli strain DH5alpha [Isoptericola jiangsuensis]
Purification: recombinant His-tagged Is-chiB from Escherichia coli strain BL21 (DE3) by nickel affinity chromatography and ultrafiltration [Isoptericola jiangsuensis]
Names used: endochitinase [Isoptericola jiangsuensis]; Is-chiB [Isoptericola jiangsuensis]

Fukamizo, T.; Sato, H.; Mizuhara, M.; Ohnuma, T.; Gotoh, T.; Hiwatashi, K.; Takahashi, S. Chitinase from Autographa californica multiple nucleopolyhedrovirus: rapid purification from Sf-9 medium and mode of action (2011), Biosci. Biotechnol. Biochem., 75, 1763-1769.
Organisms: Autographa californica multiple nucleopolyhedrovirus
Protein: AcMNPV
Natural substrates and products: N,N',N'',N''', N'''',N'''''-hexaacetylchitohexaose + 2 H2O -> 3 N,N'-diacetylchitobiose (the enzyme hydrolyzes the second beta-1,4-glycosidic linkage from the non-reducing end of chitin oligosaccharide substrates, i.e. N,N',N'',N'''-tetraacetylchitotetraose, N,N',N'',N''',N''''-pentaacetylchitopentaose, or N,N',N'',N''', N'''',N'''''-hexaacetylchitohexaose, producing the beta-anomer of (GlcNAc)2); solid beta-chitin + H2O -> N,N'-diacetylchitobiose (the enzyme hydrolyzes solid beta-chitin producing only N,N'-diacetylchitobiose)
Substrates and products: 4-methylumbelliferyl N,N'-diacetylchitotriose + H2O -> ?; processing mechanism, mode of action of the enzyme, overview. The enzyme also shows transglycosylation activity; N,N',N'',N''', N'''',N'''''-hexaacetylchitohexaose + 2 H2O -> 3 N,N'-diacetylchitobiose (the enzyme hydrolyzes the second beta-1,4-glycosidic linkage from the non-reducing end of chitin oligosaccharide substrates, i.e. N,N',N'',N'''-tetraacetylchitotetraose, N,N',N'',N''',N''''-pentaacetylchitopentaose, or N,N',N'',N''', N'''',N'''''-hexaacetylchitohexaose, producing the beta-anomer of (GlcNAc)2, product analysis by MALDI-TOF mass spectrometry); solid beta-chitin + H2O -> N,N'-diacetylchitobiose (the enzyme hydrolyzes solid beta-chitin producing only N,N'-diacetylchitobiose, product analysis by MALDI-TOF mass spectrometry)
Specific activity: 35.5 µmol/min/mg (purified enzyme, pH 7.0, 37°C)
Function: physiological function (the viral chitinase is involved in the final liquefaction of the infected host larvae)
Subunits: x * 65000, SDS-PAGE
Molecular weight: 65000 Da (x * 65000, SDS-PAGE)
pH optimum: 7 (assay at)
Temperature optimum: 37 °C (assay at)
Purification: native enzyme from Sf9 cells by pepstatin-aminohexyl resin chromatography and anion exchange chromatography
Names used: endo-chitinase; the enzyme is a GH18 family chitinase

Cho, E.K.; Choi, I.S.; Choi, Y.J. Overexpression and characterization of thermostable chitinase from Bacillus atrophaeus SC081 in Escherichia coli (2011), BMB Rep., 44, 193-198.
Organisms: Bacillus sp. SC081
Protein: D8V3F2 (isolated from Korean traditional soy sauce)
Substrates and products: recombinant His6-tagged SCChi-1 shows the highest lytic activity on colloidal chitin and acidic chitosan
Subunits: x * 65878, mass spectrometry, x * 62500, recombinant His6-tagged SCChi-1, SDS-PAGE
Molecular weight: 62500 Da (x * 65878, mass spectrometry, x * 62500, recombinant His6-tagged SCChi-1, SDS-PAGE); 65878 Da (x * 65878, mass spectrometry, x * 62500, recombinant His6-tagged SCChi-1, SDS-PAGE)
pH optimum: 8 (recombinant His6-tagged SCChi-1)
Temperature optimum: 50 °C (recombinant His6-tagged SCChi-1)
pH stability: 4-10 (purified recombinant His-tagged enzyme, 1 h, 60% remaining activity within this range)
Thermal stability: 40-60 °C (purified recombinant His-tagged enzyme, 1 h, 80% remaining activity within this range)
Cloning: SCChi-1, DNA and amiino acid sequence determination and analysis, sequence comparisons, recombinant overexpression of N-terminally His-tagged SCChi-1 in Escherichia coli strain MC1061
Purification: recombinant N-terminally His-tagged SCChi-1 irom Escherichia coli strain MC1061 by nickel affinity chromatography
Names used: SCChi-1

Kondo, K.; Hiyama, Y.; Matsumoto, M. Kinetics of hydrolysis reaction of chitin oligomer by a chitinase purified from Bacillus subtilis (2011), Chem. Eng. Transact., 24, 877-882.
Organisms: Bacillus subtilis, Bacillus subtilis 1076
Protein: isolated from natto, a traditional Japanese food, 3 isozymes Chi1-3 [Bacillus subtilis, Bacillus subtilis 1076]
Substrates and products: chitin + H2O -> ? [Bacillus subtilis, Bacillus subtilis 1076]; N,N',N'',N''',N''''-pentaacetylchitopentaose + H2O -> N,N'-diacetylchitobiose + N,N',N''-triacetylchitotriose (Chi3) [Bacillus subtilis, Bacillus subtilis 1076]; N,N',N'',N'''-tetraacetylchitotetraose + H2O -> 2 N,N'-diacetylchitobiose (Chi3) [Bacillus subtilis, Bacillus subtilis 1076]
KM: Michaelis-Menten kinetics, overview [Bacillus subtilis]
Localisation: extracellular [Bacillus subtilis]
Source tissue: carbon sources are colloidal chitin and chitin [Bacillus subtilis]
Subunits: x * 85000, Chi1, SDS-PAGE, x * 30000, Chi2, SDS-PAGE, x * 55000, Chi3, SDS-PAGE [Bacillus subtilis]
Molecular weight: 30000 Da (x * 85000, Chi1, SDS-PAGE, x * 30000, Chi2, SDS-PAGE, x * 55000, Chi3, SDS-PAGE) [Bacillus subtilis]; 55000 Da (x * 85000, Chi1, SDS-PAGE, x * 30000, Chi2, SDS-PAGE, x * 55000, Chi3, SDS-PAGE) [Bacillus subtilis]; 85000 Da (x * 85000, Chi1, SDS-PAGE, x * 30000, Chi2, SDS-PAGE, x * 55000, Chi3, SDS-PAGE) [Bacillus subtilis]
pH optimum: 4 (Chi2 and Chi3) [Bacillus subtilis]; 8 (Chi1) [Bacillus subtilis]
Temperature optimum: 25 °C (Chi1) [Bacillus subtilis]; 37 °C (Chi2 and Chi3) [Bacillus subtilis]
Purification: native extracellular enzyme from culture medium by anion exchange chromatography [Bacillus subtilis]

Liu, D.; Cai, J.; Xie, C.; Liu, C.; Chen, Y. Purification and partial characterization of a 36-kDa chitinase from Bacillus thuringiensis subsp. colmeri, and its biocontrol potential (2010), Enzyme Microb. Technol., 46, 252-256.
Organisms: Bacillus thuringiensis, Bacillus thuringiensis 15A3
Protein: subsp. colmeri [Bacillus thuringiensis, Bacillus thuringiensis 15A3]
Substrates and products: colloidal chitin -> ? [Bacillus thuringiensis, Bacillus thuringiensis 15A3]
Metals and ions: Cu2+ (activates 15% at 10 mM) [Bacillus thuringiensis]; Fe3+ (activates 6% at 10 mM) [Bacillus thuringiensis]; Mg2+ (activates 6% at 10 mM) [Bacillus thuringiensis]; Na+ (activates 6% at 10 mM) [Bacillus thuringiensis]
Activators (+): EDTA [Bacillus thuringiensis]
Inhibitors (-): Ag+ (inhibits 57.2% at 10 mM) [Bacillus thuringiensis]; Cr3+ (inhibits 12.3% at 10 mM) [Bacillus thuringiensis]; Mn2+ (inhibits 7.6% at 10 mM) [Bacillus thuringiensis]; SDS (inhibits 9.1% at 10 mM) [Bacillus thuringiensis]; Zn2+ (inhibits 63.8% at 10 mM) [Bacillus thuringiensis]
Function: physiological function (ChiA significantly inhibits the spore germination of four species of fungi. The IC50 of ChiA on the spore germination of Penicillium glaucum and Sclerotinia fuckelian are 0.0113 mg/ml and 0.0106 mg/ml, respectively. The crude ChiA protein at 12.6 mU reduced the LC50 of the crystal protein of strain 15A3 against the larvae of Spodoptera exigua and Helicoverpa armigera) [Bacillus thuringiensis]
Subunits: dimer (2 * 36000, ChiA, SDS-PAGE) [Bacillus thuringiensis]
Molecular weight: 36000 Da (2 * 36000, ChiA, SDS-PAGE) [Bacillus thuringiensis]; 72000 Da (native PAGE) [Bacillus thuringiensis]
pH optimum: 5 [Bacillus thuringiensis]
pH range: 4-8 (activity range) [Bacillus thuringiensis]
Temperature optimum: 50 °C [Bacillus thuringiensis]
Temperature range: 20-60 °C (activity range) [Bacillus thuringiensis]
Cloning: gene chiA, expression in Escherichia coli strain XL-1 Blue [Bacillus thuringiensis]
Purification: extracellular enzyme by gel filtration [Bacillus thuringiensis]
Names used: ChiA [Bacillus thuringiensis]; chitinase A [Bacillus thuringiensis]